A KEGG ortholog group

Reactions catalysed:
Orthophosphate + Diphosphate + S-Adenosyl-L-methionine <=> ATP + L-Methionine + H2O (R00177)
ATP + L-Selenomethionine + H2O <=> Orthophosphate + Diphosphate + Se-Adenosylselenomethionine (R04771)

Pathways:
Cysteine and methionine metabolism (map00270)
One carbon pool by folate (map00670)
Biosynthesis of various plant secondary metabolites (map00999)
Metabolic pathways (map01100)
Biosynthesis of secondary metabolites (map01110)
Biosynthesis of amino acids (map01230)
Biosynthesis of cofactors (map01240)

Modules:
Methionine salvage pathway (M00034)
Methionine degradation (M00035)
Ethylene biosynthesis, methionine => ethylene (M00368)
Cysteine biosynthesis, methionine => cysteine (M00609)
Mugineic acid biosynthesis, methionine => 3-epihydroxymugineic acid (M00953)

Diseases:
Hypermethioninemia (H00184)

Functional classification:
Enzymes > 2. Transferases > 2.5  Transferring alkyl or aryl groups, other than methyl groups > 2.5.1  Transferring alkyl or aryl groups, other than methyl groups (only sub-subclass identified to date) > 2.5.1.6  methionine adenosyltransferase

The ortholog described above: S-adenosylmethionine synthetase
KEGG ortholog K00789
Symbol: metK, MAT
EC: 2.5.1.6

Genes in model organisms:
Homo sapiens (human): MAT2B, MAT1A, MAT2A
Mus musculus (house mouse): Mat2b, Mat1a, Mat2a
Drosophila melanogaster (fruit fly): Sam-S
Caenorhabditis elegans (nematode): sams-3, sams-4, sams-1, sams-5
Saccharomyces cerevisiae (budding yeast): SAM2, SAM1
Arabidopsis thaliana (thale cress): SAM1, MAT3, MTO3, SAM-2
Escherichia coli K-12 MG1655: metK
Bacillus subtilis subsp. subtilis 168: metK
Rattus norvegicus (rat): Mat2a, Mat1a, Mat2al1, Mat2b
Danio rerio (zebrafish): mat2aa, mat1a, mat2b, mat2al, mat2ab
Schizosaccharomyces pombe (fission yeast): sam1
Oryza sativa japonica (Japanese rice): METK3, SAM2, 4327097, SAM1
Mycobacterium tuberculosis H37Rv: metK
Pseudomonas aeruginosa PAO1: metK
Synechocystis sp. PCC 6803: metX

Cross-references:
COG: COG0192 COG1812
GO: 0004478

References:
Horikawa S et al. Molecular cloning and nucleotide sequence of cDNA encoding the rat kidney S-adenosylmethionine synthetase. J Biol Chem 265:13683-6 (1990) PMID:1696256
LeGros HL Jr et al. Cloning, expression, and functional characterization of the beta regulatory subunit of human methionine adenosyltransferase (MAT II). J Biol Chem 275:2359-66 (2000) doi:10.1074/jbc.275.4.2359
